BioModels MODEL0911270006: Guyton1972_HeartRateStrokeVolume

Publication: PMID 4334846

This a model from the article:
Circulation: overall regulation.
Guyton AC, Coleman TG, Granger HJ. Annu Rev Physiol 1972;34:13-46 4334846 ,
Abstract:
This article is an experiment, one undertaken primarily because of the long-term belief of Dr. Victor Hall, Editor of the Annual Review of Physiology fo r many years, that physiology is, or at least should be, an analytical subject, and that a method not utilized to its fullest advantage for organizing review material is the systems analysis. Furthermore, one of the most likely areas in physiology for which a systems analysis could be of value would be in a discussion of circulatory regulation. Therefore, this article was undertaken directly at the request of the editors of the A ogy to attempt the welding togeth er of a systemsn annuaally Rsiesv ioewf coifr cPuhlaytsoiorlyregulation with a review of the current literature in this field. The systems analysis of circulatory regulation developed for this article is based on earlier, much less extensive analyses (Guyton and Coleman 1, 2); it i s illustrated in Figure 1. This analysis is comprised of 354 blocks, each of which represents one or more mathematical equations describing some physiological facet of circulatory function. In general, each of the functional blocks has been the subject of research investigation by one or many investigator s, but the analysis is based on cumulative knowledge of the circulation rather than simply on current literature. Therefore, the analysis presented here is not a review of the current literature but is a framework to show how the different regulations operate together in the overall system. Later in this review we will attempt to show some of the voids still present in our knowledge of circulatory regulation (which is perhaps the most important value of performing systems analyses), and we will discuss the current research that is attempting to fill these voids. A criticism that has often been made against systems analyses, and very justly so, is that they are usually designed to explain specific phenomena. Therefore, they too often are based on such bizarre concepts of function that they not only fail to give correct predictions (other than the specific ones for which they are designed) but, indeed, often give exactly reverse predictions. Therefore, the analysis of Figure 1 was based almost entirely on act ual experimental data, and it has been tested in computer simulations to see whether or not it can predict the animal or human results of many different types of circulatory stresses induced either experimentally or as the result of clinical abnormalities. Figures 2 through 5 present simulations of some of these experiments or clinical conditions. They will be described later in the article.
This model was taken from the CellML repository and automatically converted to SBML.
The original model was: Guyton AC, Coleman TG, Granger HJ. (2008) - version01


Rules and equations
- AUHR = 72 * AUR
- PRHR = PR1LL^0.5 * 5
- HDHR = (HMD - 1) * 0.5 + 1
- HR = (AUHR + PRHR) * HDHR
- SVO = QLO / HR

Parameters
QLO = 4.9943; AUR = 1.3; PRA = 0.00852183; HMD = 1; PR1LL = 0